Butanoate metabolism
Source: KEGG, through Pathway Commons. Organism: Homo sapiens.
Linked maps: Alanine, aspartate and glutamate metabolism; Biosynthesis of type II polyketide backbone; Pyruvate metabolism; Synthesis and degradation of ketone bodies; Vitamin B6 metabolism
These relations were computed from reaction records, so a cited paper may support only one of the underlying steps.

Binary relations derived from the pathway's reactions:
- AACS catalyses a step that precedes the step catalysed by ACSM5, EHHADH, HADH, HSD17B10, OXCT2, TUBA8.
- ACADS catalyses a step that precedes the step catalysed by ACADSB [PMID 2565344, 3035565, 7698750, 8276399, 12359132, 12359260 and 1 more]; ACSM5.
- ACADSB catalyses a step that precedes the step catalysed by ACADS [PMID 1047780, 2565344, 3035565, 7698750, 8276399, 8973539 and 9 more]; ACSM5.
- ACSM5 catalyses a step that precedes the step catalysed by AACS, ACADS, ACADSB, AKR1B10, PDHB.
- Each of AKR1B10, PDHB catalyses a step that precedes the step catalysed by AACS, ACSM5.
- Each of ALDH5A1, EHHADH, TUBA8 catalyses a step that precedes the step catalysed by OXCT2.
- BDH1 catalyses a step that precedes the step catalysed by AACS [PMID 1639787]; OXCT2 [PMID 1639787, 8751852, 11756565].
- Each of HADH, HSD17B10 catalyses a step that precedes the step catalysed by OXCT2 [PMID 10964512, 11756565, 17143551, 17143552].
- L2HGDH catalyses a step that precedes the step catalysed by ACADS, ACADSB.
- OXCT2 catalyses a step that precedes the step catalysed by AACS, ALDH5A1, BDH1, EHHADH, TUBA8; HADH, HSD17B10 [PMID 10964512, 11756565, 17143551, 17143552].
- acetoacetic acid is consumed under control of AACS, BDH1; OXCT2 [PMID 8751852, 11756565].
- acetoacetyl-CoA is consumed under control of EHHADH, HADH, HSD17B10, OXCT2, TUBA8.
- coenzyme A is consumed under control of AACS, ACSM5.
- succinyl-CoA is consumed under control of OXCT2.
- (S)-3-hydroxybutanoyl-CoA is consumed under control of EHHADH, HSD17B10, TUBA8; HADH [PMID 8687463, 10231530].
- butyryl-CoA is consumed under control of ACADS, ACADSB, ACSM5.
- succinic acid is consumed under control of ALDH5A1, OXCT2.
- Each of butanal, butan-1-ol is consumed under control of AKR1B10.
- Each of L-glutamic acid, gamma-aminobutyric acid is consumed under control of GAD1, GAD2.
- Each of adenosine 5'-monophosphate, butyric acid is consumed under control of ACSM5.
- succinic semialdehyde is consumed under control of ALDH5A1.
- (R)-3-hydroxybutyric acid is consumed under control of BDH1 [PMID 1639787].
- 2-oxoglutaric acid is consumed under control of L2HGDH.
- Each of pyruvic acid, thiamine(1+) diphosphate is consumed under control of PDHB.
- but-2-enoyl-CoA is consumed under control of ACADS, ACADSB.
- acetoacetic acid is used to produce acetoacetyl-CoA, adenosine 5'-monophosphate, succinic acid; (R)-3-hydroxybutyric acid [PMID 1639787].
- acetoacetyl-CoA is used to produce (S)-3-hydroxybutanoyl-CoA, acetoacetic acid, succinyl-CoA.
- coenzyme A is used to produce acetoacetyl-CoA, adenosine 5'-monophosphate, butyryl-CoA.
- succinyl-CoA is used to produce acetoacetyl-CoA, succinic acid.
- (S)-3-hydroxybutanoyl-CoA is used to produce acetoacetyl-CoA.
- butyryl-CoA is used to produce ATP, but-2-enoyl-CoA, butyric acid, coenzyme A.
- succinic acid is used to produce acetoacetic acid, succinic semialdehyde, succinyl-CoA.
- butanal is used to produce butan-1-ol.
- L-glutamic acid is used to produce gamma-aminobutyric acid.
- adenosine 5'-monophosphate is used to produce ATP, butyric acid, coenzyme A.
- succinic semialdehyde is used to produce succinic acid.
- gamma-aminobutyric acid is used to produce L-glutamic acid.
- (R)-3-hydroxybutyric acid is used to produce acetoacetic acid [PMID 1639787].
- butan-1-ol is used to produce butanal.
- butyric acid is used to produce adenosine 5'-monophosphate, butyryl-CoA.
- 2-oxoglutaric acid is used to produce 2-hydroxyglutaric acid, FAD.
- Each of pyruvic acid, thiamine(1+) diphosphate is used to produce 2-(1-hydroxyethyl)thiamine diphosphate.
- but-2-enoyl-CoA is used to produce butyryl-CoA.
- AACS controls production of acetoacetyl-CoA; adenosine 5'-monophosphate [PMID 10843999, 12623130].
- Each of ACADS, ACADSB controls production of but-2-enoyl-CoA, butyryl-CoA.
- ACSM5 controls production of adenosine 5'-monophosphate, butyric acid, butyryl-CoA, coenzyme A.
- AKR1B10 controls production of butan-1-ol, butanal.
- ALDH5A1 controls production of succinic acid, succinic semialdehyde.
- BDH1 controls production of acetoacetic acid [PMID 1639787]; (R)-3-hydroxybutyric acid.
- Each of EHHADH, HADH, HSD17B10, TUBA8 controls production of (S)-3-hydroxybutanoyl-CoA, acetoacetyl-CoA.
- GAD1 controls production of L-glutamic acid; gamma-aminobutyric acid [PMID 9634146, 11875278, 12376704, 15368530, 15571623].
- GAD2 controls production of L-glutamic acid, gamma-aminobutyric acid.
- L2HGDH controls production of FAD; 2-hydroxyglutaric acid [PMID 25800467].
- OXCT2 controls production of acetoacetic acid, acetoacetyl-CoA, succinic acid, succinyl-CoA.
- PDHB controls production of 2-(1-hydroxyethyl)thiamine diphosphate.
- acetoacetic acid reacts with coenzyme A, succinyl-CoA.
- acetoacetyl-CoA reacts with succinic acid.
- coenzyme A reacts with butyric acid.
- butyryl-CoA reacts with adenosine 5'-monophosphate, diphosphoric acid.
- adenosine 5'-monophosphate reacts with diphosphoric acid.
- carbon dioxide reacts with gamma-aminobutyric acid.
- pyruvic acid reacts with thiamine(1+) diphosphate.

Genes (16): AACS, ACADS, ACADSB, ACSM5, AKR1B10, ALDH5A1, BDH1, EHHADH, GAD1, GAD2, HADH, HSD17B10, L2HGDH, OXCT2, PDHB, TUBA8
Small molecules (25): (R)-3-hydroxybutyric acid; (S)-3-hydroxybutanoyl-CoA; 2-(1-hydroxyethyl)thiamine diphosphate; 2-hydroxyglutaric acid; 2-oxoglutaric acid; ATP; FAD; L-glutamic acid; acetoacetic acid; acetoacetyl-CoA; adenosine 5'-monophosphate; but-2-enoyl-CoA; butan-1-ol; butanal; butyric acid; butyryl-CoA; carbon dioxide; coenzyme A; diphosphoric acid; gamma-aminobutyric acid; pyruvic acid; succinic acid; succinic semialdehyde; succinyl-CoA; thiamine(1+) diphosphate